TLE1 homodimer complex (Transducin-like enhancer protein 1, TLE1, UniProt Q04724)

Organism: Homo sapiens

Function:
Transcriptional corepressor that binds to a number of transcription factors. Inhibits NF-kappa-B-regulated gene expression. Inhibits the transcriptional activation mediated by FOXA2, and by CTNNB1 and TCF family members in Wnt signaling. The effects of full-length TLE family members may be modulated by association with dominant-negative AES. Unusual function as coactivator for ESRRG.